Caption: The influence of LIPUS on the integrin/FAK/MAPK signaling pathway to mediate inflammation. LIPUS induces the phosphorylation of integrin and FAK. The down-streaming MAPKs signaling pathways are also activated by LIPUS. These changes may result in the inhibition of synovial hyperplasia. LIPUS, low intensity pulsed ultrasound; FAK, focal adhesion kinase; MKKK, mitogen-activated protein kinase kinase kinase; MKK, mitogen-activated protein kinase kinase; JNK, c-Jun N-terminal kinase; ERK, extracellular signal-regulated kinase.
Paper: Review on experimental study and clinical application of low-intensity pulsed ultrasound in inflammation. Maosheng Xu, et al. Quant Imaging Med Surg. 2021 Jan;11(1):443-462. PMC7719927, F6
Pathway figure: Influence of LIPUS on the integrin/FAK/MAPK signaling pathway to mediate inflammation
